FMN biosynthesis in Natronomonas pharaonis (strain ATCC 35678 / DSM 2160 / CIP 103997 / JCM 8858 / NBRC 14720 / NCIMB 2260 / Gabara) (Halobacterium pharaonis)

Class: Cofactor biosynthesis

Sub-pathway: FMN from riboflavin (CTP route)
Step 1 of 1: Riboflavin kinase, gene ribK (NP_0072A), UniProt Q3IUQ3, EC 2.7.1.161
  riboflavin + CTP = CDP + FMN + H(+) [RHEA:25021]
  Cofactors: Mg(2+)
  Function: Catalyzes the CTP-dependent phosphorylation of riboflavin (vitamin B2) to form flavin mononucleotide (FMN).
